Pathway: coenzyme A biosynthesis
Organism: Paracidovorax citrulli (strain AAC00-1) (Acidovorax citrulli)

Class: Cofactor biosynthesis

Sub-pathway: CoA from (R)-pantothenate
Step 1 of 5: Type III pantothenate kinase, gene coaX (Aave_4169), UniProt A1TUS2, EC 2.7.1.33
  (R)-pantothenate + ATP = (R)-4'-phosphopantothenate + ADP + H(+) [RHEA:16373]
  Cofactors: NH4(+), K(+)
  Location: Cytoplasm
  Function: Catalyzes the phosphorylation of pantothenate (Pan), the first step in CoA biosynthesis.
  Evidence for the pathway: by sequence model
